Organism: Homo sapiens
EC: 2.7.11.30
Location: Membrane; Single-pass type I membrane protein
General function: Involved in transmembrane receptor protein serine/threonine kinase activity
Specific function: On ligand binding, forms a receptor complex consisting of two type II and two type I transmembrane serine/threonine kinases. Type II receptors phosphorylate and activate type I receptors which autophosphorylate, then bind and activate SMAD transcriptional regulators. Receptor for BMP-2 and BMP-4
Domains: Pkinase (PF00069), Activin_recp (PF01064), TGF_beta_GS (PF08515)

Associated metabolites
Magnesium; Manganese; Adenosine triphosphate; ADP

Gene Ontology
Component: membrane; cell part
Function: transforming growth factor beta receptor activity; transmembrane receptor protein serine/threonine kinase activity; receptor signaling protein serine/threonine kinase activity; protein serine/threonine kinase activity; protein kinase activity; atp binding; binding; catalytic activity; transferase activity; transferase activity, transferring phosphorus-containing groups; kinase activity; nucleoside binding; purine nucleoside binding; adenyl nucleotide binding; adenyl ribonucleotide binding
Process: metabolic process; protein amino acid phosphorylation; phosphorylation; phosphate metabolic process; phosphorus metabolic process; cellular metabolic process

References
PMID 14702039, PMID 15489334, PMID 17081983, PMID 17344846, PMID 8397373, PMID 10881198, PMID 11381269, PMID 11536076, PMID 12417513, PMID 12136244, PMID 12630959, PMID 16685657, PMID 16525031

Protein: Bone morphogenetic protein receptor type-1A (gene BMPR1A, UniProt P36894, HMDBP01209, locus 10q22.3); also called ALK-3, Activin receptor-like kinase 3, BMP type-1A receptor, BMPR-1A, CD292 antigen, SKR5, Serine/threonine-protein kinase receptor R5